Equation: a 1,2-diacyl-3-O-(beta-D-Glc-(1->6)-beta-D-Glc)-sn-glycerol + UDP-alpha-D-glucose = a 1,2-diacyl-3-O-(beta-D-Glc-(1->6)-beta-D-Glc-(1->6)-beta-D-Glc)-sn-glycerol + UDP + H(+)
Left side:
- a 1,2-diacyl-3-O-(beta-D-Glc-(1->6)-beta-D-Glc)-sn-glycerol [1,2-diacyl-3-O-(β-D-Glc-(1→6)-β-D-Glc)-sn-glycerol]: CHEBI:76264; formula C17H26O15R2, charge 0; SMILES *C(=O)OC[C@H](CO[C@@H]1O[C@H](CO[C@@H]2O[C@H](CO)[C@@H](O)[C@H](O)[C@H]2O)[C@@H](O)[C@H](O)[C@H]1O)OC(*)=O
- UDP-alpha-D-glucose [UDP-α-D-glucose(2−)]: CHEBI:58885; formula C15H22N2O17P2, charge -2; SMILES O=c1ccn([C@@H]2O[C@H](COP(=O)([O-])OP(=O)([O-])O[C@H]3O[C@H](CO)[C@@H](O)[C@H](O)[C@H]3O)[C@@H](O)[C@H]2O)c(=O)[nH]1
Right side:
- a 1,2-diacyl-3-O-(beta-D-Glc-(1->6)-beta-D-Glc-(1->6)-beta-D-Glc)-sn-glycerol [1,2-diacyl-3-O-(β-D-Glc-(1→6)-β-D-Glc-(1→6)-β-D-Glc)-sn-glycerol]: CHEBI:76265; formula C23H36O20R2, charge 0; SMILES *C(=O)OC[C@H](CO[C@@H]1O[C@H](CO[C@@H]2O[C@H](CO[C@@H]3O[C@H](CO)[C@@H](O)[C@H](O)[C@H]3O)[C@@H](O)[C@H](O)[C@H]2O)[C@@H](O)[C@H](O)[C@H]1O)OC(*)=O
- UDP [UDP(3−)]: CHEBI:58223; formula C9H11N2O12P2, charge -3; SMILES O=c1ccn([C@@H]2O[C@H](COP(=O)([O-])OP(=O)([O-])[O-])[C@@H](O)[C@H]2O)c(=O)[nH]1
- H(+) [hydron]: CHEBI:15378; formula H, charge 1; SMILES [H+]
Reaction SMILES (left to right): *C(=O)OC[C@H](CO[C@@H]1O[C@H](CO[C@@H]2O[C@H](CO)[C@@H](O)[C@H](O)[C@H]2O)[C@@H](O)[C@H](O)[C@H]1O)OC(*)=O.O=C1C=CN([C@@H]2O[C@H](COP(=O)([O-])OP(=O)([O-])O[C@H]3O[C@H](CO)[C@@H](O)[C@H](O)[C@H]3O)[C@@H](O)[C@H]2O)C(=O)N1>>*C(=O)OC[C@H](CO[C@@H]1O[C@H](CO[C@@H]2O[C@H](CO[C@@H]3O[C@H](CO)[C@@H](O)[C@H](O)[C@H]3O)[C@@H](O)[C@H](O)[C@H]2O)[C@@H](O)[C@H](O)[C@H]1O)OC(*)=O.O=C1C=CN([C@@H]2O[C@H](COP(=O)([O-])OP(=O)([O-])[O-])[C@@H](O)[C@H]2O)C(=O)N1.[H+]
Status: approved, chemically balanced.

Enzymes curated in Swiss-Prot (19 proteins, 19 organisms):
- Bacillus subtilis (strain 168): ugtP (P54166; experimental; PMID:9720862)
- Bacillus anthracis: ugtP (Q81YW9)
- Bacillus anthracis (strain A0248): ugtP (C3PCX2)
- Bacillus anthracis (strain CDC 684 / NRRL 3495): ugtP (C3LHC1)
- Bacillus cereus (strain 03BB102): ugtP (C1EWE6)
- Bacillus cereus (strain AH187): ugtP (B7HU46)
- Bacillus cereus (strain AH820): ugtP (B7JNE4)
- Bacillus cereus (strain ATCC 10987 / NRS 248): ugtP (Q73DZ5)
- Bacillus cereus (strain ATCC 14579 / DSM 31 / CCUG 7414 / JCM 2152 / NBRC 15305 / NCIMB 9373 / NCTC 2599 / NRRL B-3711): ugtP (Q81IA1)
- Bacillus cereus (strain B4264): ugtP (B7H9Q4)
- Bacillus cereus (strain G9842): ugtP (B7IW03)
- Bacillus cereus (strain Q1): ugtP (B9J2U2)
- Bacillus cereus (strain ZK / E33L): ugtP (Q63GD0)
- Bacillus cytotoxicus (strain DSM 22905 / CIP 110041 / 391-98 / NVH 391-98): ugtP (A7GKY0)
- Bacillus licheniformis (strain ATCC 14580 / DSM 13 / JCM 2505 / CCUG 7422 / NBRC 12200 / NCIMB 9375 / NCTC 10341 / NRRL NRS-1264 / Gibson 46): ugtP (Q65IA4)
- Bacillus mycoides (strain KBAB4) (Bacillus weihenstephanensis): ugtP (A9VSQ8)
- Bacillus pumilus (strain SAFR-032): ugtP (A8FED1)
- Bacillus thuringiensis (strain Al Hakam): ugtP (A0R9F0)
- Bacillus thuringiensis subsp. konkukian (strain 97-27): ugtP (Q6HNU4)

Literature: PMID:10848996, PMID:9720862

Enzyme classification: EC 2.4.1.315, diglucosyl diacylglycerol synthase (1,6-linking)
Cross-references: KEGG R10807; MetaCyc RXN-15118
Rhea entry RHEA:39027.
